EC 4.1.99.3: deoxyribodipyrimidine photo-lyase

Other names: DNA photolyase; photoreactivating enzyme
Class: Lyases (EC 4.-.-.-) > Carbon-carbon lyases (EC 4.1.-.-) > Other carbon-carbon lyases (EC 4.1.99.-)
Reaction catalysed:
- cyclobutadipyrimidine (in DNA) = 2 pyrimidine residues (in DNA)
Rhea reactions: cyclobutadithymidine in DNA = a thymidine dimer in DNA (RHEA:10672)
Comments:
- A flavoprotein containing a second chromophore group.
- Catalyzes the reactivation by light of irradiated DNA.
- A similar reactivation of irradiated RNA is probably due to a separate enzyme.
Cofactors recorded on its proteins: FAD (23), (6R)-5,10-methylene-5,6,7,8-tetrahydrofolate (11), coenzyme F420-(gamma-Glu)n (6)

Swiss-Prot proteins (23 in 23 organisms):
- Agrobacterium fabrum (strain C58 / ATCC 33970) (Agrobacterium tumefaciens (strain C58)): phrA (A9CJC9)
- Alkalihalophilus pseudofirmus (strain ATCC BAA-2126 / JCM 17055 / OF4) (Bacillus pseudofirmus): phr (Q04449)
- Arabidopsis thaliana (Mouse-ear cress): PHR1 (Q9SB00)
- Beauveria bassiana (strain ARSEF 2860) (White muscardine disease fungus) (Tritirachium shiotae): PHR1 (J4KQS2)
- Buchnera aphidicola subsp. Acyrthosiphon pisum (strain APS) (Acyrthosiphon pisum symbiotic bacterium): phrB (P57386)
- Buchnera aphidicola subsp. Baizongia pistaciae (strain Bp): phrB (Q89AJ9)
- Carassius auratus (Goldfish): phr (P34205)
- Escherichia coli (strain K12): phrB (P00914)
- Halobacterium salinarum (strain ATCC 700922 / JCM 11081 / NRC-1) (Halobacterium halobium): phr (Q9HQ46)
- Metarhizium robertsii (strain ARSEF 23 / ATCC MYA-3075) (Metarhizium anisopliae (strain ARSEF 23)): PHR1 (E9EYW7)
- Methanothermobacter marburgensis (strain ATCC BAA-927 / DSM 2133 / JCM 14651 / NBRC 100331 / OCM 82 / Marburg) (Methanobacterium thermoautotrophicum): phr (P58818)
- Methanothermobacter thermautotrophicus (strain ATCC 29096 / DSM 1053 / JCM 10044 / NBRC 100330 / Delta H) (Methanobacterium thermoautotrophicum): phr (P12769)
- Neurospora crassa (strain ATCC 24698 / 74-OR23-1A / CBS 708.71 / DSM 1257 / FGSC 987): phr (P27526)
- Oryza sativa subsp. japonica (Rice): PHR (Q6F6A2)
- Potorous tridactylus (Potoroo): PHR (Q28811)
- Saccharomyces cerevisiae (strain ATCC 204508 / S288c) (Baker's yeast): PHR1 (P05066)
- Salmonella typhimurium (strain LT2 / SGSC1412 / ATCC 700720): phrB (P25078)
- Streptomyces griseus: phr (P12768)
- Synechococcus sp. (strain ATCC 27144 / PCC 6301 / SAUG 1402/1) (Anacystis nidulans): phr (P05327)
- Synechocystis sp. (strain ATCC 27184 / PCC 6803 / Kazusa): phrA (Q55081)
- Thermus thermophilus (strain ATCC 27634 / DSM 579 / HB8): phr (P61497)
- Thermus thermophilus (strain ATCC BAA-163 / DSM 7039 / HB27): phr (P61496)
- Vibrio cholerae serotype O1 (strain ATCC 39315 / El Tor Inaba N16961): phrA (Q9KNA8)
